UBAP2L: innate immunity interactions
Curated in InnateDB. Organism: Homo sapiens.

BMI1 interacts with UBAP2L (physical association). coimmunoprecipitation, epithelial cell, prostate gland, PMID 24457600; affinity chromatography technology, PMID 24457600
ISG15 interacts with UBAP2L (physical association). affinity chromatography technology, PMID 16009940; unspecified method, epithelial cell, cervical cancer cell line, PMID 16009940